BIRC7 (baculoviral IAP repeat containing 7)
Homo sapiens, UbiBrowser, known E3 ligase substrates

E3 family: RING

Substrates (1):
- DIABLO (diablo IAP-binding mitochondrial protein): PMID 16729033
